RHEA:71315: L-serine(out) + chloride(out) + 2 Na(+)(out) = L-serine(in) + chloride(in) + 2 Na(+)(in)

Participants:
- L-serine [L-serine zwitterion] (outside): CHEBI:33384; formula C3H7NO3, charge 0; SMILES [NH3+][C@@H](CO)C(=O)[O-]
- chloride (outside): CHEBI:17996; formula Cl, charge -1; SMILES [Cl-]
- 2 x Na(+) [sodium(1+)] (outside): CHEBI:29101; formula Na, charge 1; SMILES [Na+]
- L-serine [L-serine zwitterion] (inside): CHEBI:33384; formula C3H7NO3, charge 0; SMILES [NH3+][C@@H](CO)C(=O)[O-]
- chloride (inside): CHEBI:17996; formula Cl, charge -1; SMILES [Cl-]
- 2 x Na(+) [sodium(1+)] (inside): CHEBI:29101; formula Na, charge 1; SMILES [Na+]
Reaction SMILES (left to right): [NH3+][C@@H](CO)C(=O)[O-].[Cl-].[Na+].[Na+]>>[NH3+][C@@H](CO)C(=O)[O-].[Cl-].[Na+].[Na+]
Status: approved, transport across a membrane, chemically balanced.

Enzymes curated in Swiss-Prot (4 proteins, 3 organisms):
- Homo sapiens (Human): SLC6A14, Sodium- and chloride-dependent neutral and basic amino acid transporter B(0+) (Q9UN76; experimental; PMID:10446133)
- Mus musculus (Mouse): Slc6a18, Sodium-dependent neutral amino acid transporter B(0)AT3 (O88576; experimental; PMID:19478081); Slc6a14, Sodium- and chloride-dependent neutral and basic amino acid transporter B(0+) (Q9JMA9; by similarity)
- Rattus norvegicus (Rat): Slc6a18, Sodium-dependent neutral amino acid transporter B(0)AT3 (Q62687; by similarity)

Literature: PMID:11306651, PMID:10446133, PMID:11846403
